Mezlocillin (USAN/INN)
KEGG drug D05021

[Properties]
Formula: C21H25N5O8S2
Exact mass: 539.1145
Mol weight: 539.59

[Efficacy]
Antibacterial, Cell wall biosynthesis inhibitor

[Targets]
penicillin binding protein

[Pathways of the targets]
Peptidoglycan biosynthesis (ko00550)

[Class]
Antibacterial
DG01710  beta-Lactam antibiotic
DG01713  Penicillin skeleton group
DG01480  Penicillin
DG01780  Extended spectrum penicillin

[Classification]
Anatomical Therapeutic Chemical (ATC) classification > J ANTIINFECTIVES FOR SYSTEMIC USE > J01 ANTIBACTERIALS FOR SYSTEMIC USE > J01C BETA-LACTAM ANTIBACTERIALS, PENICILLINS > J01CA Penicillins with extended spectrum > J01CA10 Mezlocillin
Drug groups > Antibacterial > DG01710  beta-Lactam antibiotic > DG01713  Penicillin skeleton group > DG01480  Penicillin > DG00525  Mezlocillin
Drug groups > Antibacterial > DG01780  Extended spectrum penicillin > DG00525  Mezlocillin
Antimicrobials > Antibacterials > Cell wall biosynthesis inhibitor, beta-lactam > Extended spectrum penicillin

[Comment]
Same as: C07221
ATC code: J01CA10
Chemical structure group: DG00525

[Cross-references]
CAS: 51481-65-3
PubChem: 47206748
ChEBI: 6919
LigandBox: D05021
J-GLOBAL: J11.231C
